Data on one enzyme class from the literature (BRENDA) (part 21 of 21)
Reaction: colominic acid + H2O = sialic acid + lactose

Organism:
- swine influenza virus [Wang 2009a]
- swine influenza virus 2009 H1N1 [Wang 2009a]

KM (mM):
- 2 6'-sialyllactose at pH 5.0 and 37°C; Clostridium perfringens [Gattu 2017]
- 3.3 3'-sialyllactose at pH 5.0 and 37°C; Clostridium perfringens [Gattu 2017]

Enzyme: EC 3.2.1.18: exo-alpha-sialidase.

References:
[Wang 2009a] Wang, S.Q.; Du, Q.S.; Huang, R.B.; Zhang, D.W.; Chou, K.C. Insights from investigating the interaction of oseltamivir (Tamiflu) with neuraminidase of the 2009 H1N1 swine flu virus (2009), Biochem. Biophys. Res. Commun., 386, 432-436.
[Gattu 2017] Gattu, S.; Crihfield, C.L.; Holland, L.A. Microscale measurements of Michaelis-Menten constants of neuraminidase with nanogel capillary electrophoresis for the determination of the sialic acid linkage (2017), Anal. Chem., 89, 929-936 .